# SFRP1
Organism: Homo sapiens
Protein name: Secreted frizzled-related protein 1

Ligands in cell-cell communication lists:
1. WNT1 (Proto-oncogene Wnt-1): listed by CellPhoneDB v5, NicheNet v1, Qiao 2014; Signaling by WNT inhibition; ligand-ligand; inhibitory; predicted; PMID 12775774
2. WNT2 (Protein Wnt-2): listed by CellPhoneDB v5, NicheNet v1, Qiao 2014; Signaling by WNT inhibition; ligand-ligand; inhibitory; predicted; PMID 12775774
3. WNT3 (Proto-oncogene Wnt-3): listed by CellPhoneDB v5, NicheNet v1; Signaling by WNT inhibition; ligand-ligand; inhibitory; predicted; PMID 12775774
4. WNT3A (Protein Wnt-3a): listed by CellPhoneDB v5, NicheNet v1; Signaling by WNT inhibition; ligand-ligand; inhibitory; predicted; PMID 12775774
5. WNT4 (Protein Wnt-4): listed by CellPhoneDB v5, NicheNet v1; Signaling by WNT inhibition; ligand-ligand; inhibitory; predicted; PMID 12775774
6. WNT5A (Protein Wnt-5a): listed by CellPhoneDB v5, NicheNet v1; Signaling by WNT inhibition; ligand-ligand; inhibitory; predicted; PMID 12775774
7. WNT8A (Protein Wnt-8a): listed by CellPhoneDB v5, NicheNet v1; Signaling by WNT inhibition; ligand-ligand; inhibitory; predicted; PMID 12775774
8. WNT8B (Protein Wnt-8b): listed by CellPhoneDB v5, NicheNet v1; Signaling by WNT inhibition; ligand-ligand; inhibitory; predicted; PMID 12775774
9. WNT11 (Protein Wnt-11): listed by CellPhoneDB v5; Signaling by WNT inhibition; ligand-ligand; inhibitory; PMID 12775774
10. WNT16 (Protein Wnt-16): listed by CellPhoneDB v5; Signaling by WNT inhibition; ligand-ligand; inhibitory; PMID 12775774
11. WNT2B (Protein Wnt-2b): listed by CellPhoneDB v5; Signaling by WNT inhibition; ligand-ligand; inhibitory; PMID 12775774
12. WNT5B (Protein Wnt-5b): listed by CellPhoneDB v5; Signaling by WNT inhibition; ligand-ligand; inhibitory; PMID 12775774
13. WNT6 (Protein Wnt-6): listed by CellPhoneDB v5; Signaling by WNT inhibition; ligand-ligand; inhibitory; PMID 12775774
14. WNT7A (Protein Wnt-7a): listed by CellPhoneDB v5; Signaling by WNT inhibition; ligand-ligand; inhibitory; PMID 12775774
15. WNT7B (Protein Wnt-7b): listed by CellPhoneDB v5; Signaling by WNT inhibition; ligand-ligand; inhibitory; PMID 12775774
16. WNT9A (Protein Wnt-9a): listed by CellPhoneDB v5; Signaling by WNT inhibition; ligand-ligand; inhibitory; PMID 12775774
17. WNT9B (Protein Wnt-9b): listed by CellPhoneDB v5; Signaling by WNT inhibition; ligand-ligand; inhibitory; PMID 12775774